A KEGG ortholog group

## Reactions catalysed
  Acyl-CoA + Glycerone phosphate <=> CoA + Acylglycerone phosphate (R01013)

## Pathways
  Glycerophospholipid metabolism (map00564)
  Peroxisome (map04146)

## Diseases
  Rhizomelic chondrodysplasia punctata (H00207)

## Functional classification
  Enzymes > 2. Transferases > 2.3  Acyltransferases > 2.3.1  Transferring groups other than aminoacyl groups > 2.3.1.42  glycerone-phosphate O-acyltransferase

The ortholog described above: glyceronephosphate O-acyltransferase
KEGG ortholog K00649
Symbol: GNPAT
EC: 2.3.1.42

## Genes in model organisms
  Homo sapiens (human): GNPAT
  Mus musculus (house mouse): Gnpat
  Drosophila melanogaster (fruit fly): Gnpat
  Caenorhabditis elegans (nematode): acl-7
  Rattus norvegicus (rat): Gnpat
  Danio rerio (zebrafish): gnpat2, gnpat

## Cross-references
  GO: 0016287

## References
  Ofman R et al. Etherphospholipid biosynthesis and dihydroxyactetone-phosphate acyltransferase: resolution of the genomic organization of the human gnpat gene and its use in the identification of novel mutations. Biochem Biophys Res Commun 281:754-60 (2001) doi:10.1006/bbrc.2001.4407
